Pathway figure: Differentially expressed genes involved in glycolysis, the TCA cycle, pyruvate metabolism, amino acid biosynthesis and the putrescine biosynthetic pathway
Paper: Transcriptomic Changes in Response to Putrescine Production in Metabolically Engineered Corynebacterium glutamicum. Zhen Li, et al. Front Microbiol. 2017;8:1987. PMC5650995, FIGURE 3
Candidate Homo sapiens genes, from OCR of the figure and alias matching: RASA1, H6PD, ENO3, ERG, GNAI1, GNAI2, SMIM10L2A, LUM, SMAD2, SMAD3, ENO2, GNAT3, SLC2A1, AKR1B10, SMAD6, SMAD7, MAP4K3, ENO1, SMAD1, ACE, SMAD9, SMAD5, ADH1A, ADH1B, NF2, ENO4, ADH5, GNAI3, ADH1C, SMAD4, PHGDH, MFAP1, GNAT1, ADH4, GNAZ, DLD, MAL, GNAT2, TYR, PAEP, GNAO1, SDHA, WDTC1, ADH6, PRKG1, THRA, SLTM, ADHFE1, THRB, RPE, NUB1, TKT, ADH7, TYRP1

Caption: Differentially expressed genes involved in glycolysis, the TCA cycle, pyruvate metabolism, amino acid biosynthesis and the putrescine biosynthetic pathway. The numbers indicate the values of the log2 ratios of the expression levels in C. glutamicum PUT-ALE vs. C. glutamicum ATCC 13032. Red indicates upregulation. Blue indicates downregulation. Glc, glucose; G6P, glucose 6-phosphate; F6P, fructose 6-phosphate; F1,6P, fructose 1,6-bisphosphate; GAP, D-Glyceraldehyde 3-phosphate; GlyP, glycerone phosphate; G1,3P, 1,3-bisphospho-D-glycerate; G3P, 3-phosphoglycerate; G2P, 2-phospho-(R)-glycerate; PEP, phosphoenolpyruvate; Pyr, pyruvate; AcCoA, acetyl-CoA; GlcLac, D-glucono-1,5-lactone 6-phosphate; 6-P-glucon, 6-phospho-D-gluconate; Ribu5P, D-Ribulose 5-phosphate; Rib5P, D-ribose 5-phosphate; Xyl5P, D-Xylulose 5-phosphate; S7P, D-sedoheptulose 7-phosphate; E4P, D-erythrose 4-phosphate; PRPP, 5-phosphoribosyl diphosphate; His, L-histidine; DAHP, 3-deoxy-arabino-heptulonate 7-phosphate; Trp, L-tryptophan; Phe, L-phenylalanine; Tyr: L-tyrosine; D-Lac, D-Lactate; L-Lac, L-lactate; Ace, acetate; Val, L-valine; Ile, L-isoleucine; Leu, L-leucine; Ser, L-serine; Gly, L-glycine; Cys, L-cysteine; Ala, L-alanine; Cit, citrate; Ici, isocitrate; KG, 2-oxoglutarate; SucCoA, succinyl-CoA; Suc, succinate; Fum, fumarate; Mal, malate; OAA, oxaloacetate; Asp, L-aspartate; Asn, L-asparagine; ASA, L-aspartate 4-semialdehyde; HTPA, (2S,4S)-4-hydroxy-2,3,4,5-tetrahydrodipicolinate; Lys, L-lysine; Hom, homoserine; Thr, L-threonine; Ac-Hom, O-acetylhomoserine; Homcys, L-homocysteine; Met, L-methionine. Glut, L-glutamate; Gln, L-glutamine; GlutP, L-glutamate 5-phosphate; NAGlut, N-acetylglutamate; NAGlutP, N-acetyl-glutamyl 5-phosphate; NAGlut-semialdehyde, N-acetylglutamate semialdehyde; NAOrn, N-acetyl-ornithine; Orn, ornithine; Arg, L-arginine.
